Caption: Schematic diagram of the reductive glycine pathway (rGlyP) in close relation to the THF cycle. Enzyme abbreviations: FTHFS refers to formate tetrahydrofolate ligase (EC 6.3.4.3″, Fch to methenyltetrahydrofolate cyclohydrolase (EC 3.5.4.9), MtdA to methylenetetrahydrofolate dehydrogenase (EC 1.5.1.5), SHMT to serine hydroxymethyltransferase (EC 2.1.2.1), LSD to L‐serine dehydratase (EC 4.3.1.17), P to pyridoxal 5′‐phosphate‐dependent glycine dehydrogenase (EC 1.4.4.2), T to tetrahydrofolate‐dependent aminomethyltransferase (EC 2.1.2.10), H to lipoamide‐containing aminomethylene carrier, L to NAD+‐dependent lipoamide dehydrogenase (EC 1.8.1.4). The colored arrows indicate the three modules of the rGlyP, namely the assimilation of formate to form 5,10‐CH2‐THF (blue arrow), the synthesis of glycine by the reverse GCS reaction (green arrow), and the channeling of glycine into the central carbon metabolism (pink arrow)
Paper: Improvement of glycine biosynthesis from one‐carbon compounds and ammonia catalyzed by the glycine cleavage system in vitro. Yingying Xu, et al. Eng Life Sci. 2022 Jan;22(1):40-53. PMC8727733, F1
Pathway figure: Improvement of glycine biosynthesis from one‐carbon compounds and ammonia catalyzed by the glycine cleavage system in vitro
